# SmoR regulon

Organism: Agrobacterium tumefaciens str. C58 (Cereon)
Source: RegPrecise 3
Regulator type: Transcription factor
Size: 9 genes in 2 operons
Method: comparative genomics reconstruction; positions are relative to the first gene's start codon

Regulated operons:
- smoE-smoS-Atu3163-smoR. Site: AAATTTACGCATGTATTGTT at -114 (score 5.2). Genes: smoE (Atu3165): ABC transporter, substrate binding protein (sorbitol/mannitol); smoS (Atu3164): sorbitol dehydrogenase; Atu3163: zinc-binding dehydrogenase; smoR (Atu3162): Transcriptional regulator for sorbitol and mannitol utilization, LacI family.
- fruK-agaZ-Atu3168-Atu3169-Atu3170. Sites: AACAATACATGCGTAAATTT at -285 (score 5.2); ATATTGACGCGCGTAAACTT at -98 (score 6). Genes: fruK (Atu3166): Fructokinase (EC 2.7.1.4); agaZ (Atu3167): Tagatose 6-phosphate kinase; Atu3168: ABC transporter, membrane spanning protein (sorbitol/mannitol); Atu3169: ABC transporter, membrane spanning protein (sorbitol/mannitol); Atu3170: ABC transporter, nucleotide binding/ATPase protein (sorbitol/mannitol).

Biological process: Sorbitol utilization; Mannitol utilization
Effector: Mannitol; Sorbitol
Regulator family: LacI
Regulator locus tag: Atu3162
Regulog: SmoR - Rhizobiales
